Pathway figure: Metabolic interactions with cancer epigenetics
Paper: Metabolic interactions with cancer epigenetics. Xia Gao, et al. Mol Aspects Med. ;54:50-57. PMC5344790, F2

Caption: In the methionine salvage pathway, 5′-methylthioadenosine (MTA) functions as a competitive inhibitor of protein arginine methyltransferase 5 (PRMT5) that mediates methylation at arginine residues. Under normal conditions, cellular levels of S-adenosyl methionine (SAM) are quantitatively significant than MTA. In contrast, due to its proximity to the tumor suppressor gene p16, deletion of MTAP occurs frequently in a variety of cancers. The loss of MTAP leads to accumulation of MTA that competes with SAM for the binding of PRMT5. Recent studies have suggested that targeting PRMT5 could be effective for cancers with deletion of MTAP.
